C1b-C2b:*-*:C1a+C1c-C1a+C2c; C1c-C2c:*-*:C1a+C1b+C5a-C1a+C2b+C5a
KEGG reaction class RC00068 (atom-type changes at the reaction centre, the different atoms and the matched atoms)

Substrate-product pairs
* 2-Methylbutanoyl-CoA / 2-Methylbut-2-enoyl-CoA
* 2-Methylbut-2-enoyl-CoA / (S)-2-Methylbutanoyl-CoA

Reactions
* 2-Methylbutanoyl-CoA + Electron-transferring flavoprotein <=> 2-Methylbut-2-enoyl-CoA + Reduced electron-transferring flavoprotein + H+ (R03169)
* (S)-2-Methylbutanoyl-CoA + Acceptor <=> 2-Methylbut-2-enoyl-CoA + Reduced acceptor (R03172)

Pathways
* Valine, leucine and isoleucine degradation (rn00280)
* Metabolic pathways (rn01100)
* Biosynthesis of secondary metabolites (rn01110)

Orthologs
* butyryl-CoA dehydrogenase [EC:1.3.8.1] (K00248)
* acyl-CoA dehydrogenase [EC:1.3.8.7] (K00249)
* short-chain 2-methylacyl-CoA dehydrogenase [EC:1.3.8.5] (K09478)
* short-chain 2-methylacyl-CoA dehydrogenase [EC:1.3.8.5] (K11410)
